Reaction: 1,2-Diacyl-sn-glycerol(22:6(4Z,7Z,10Z,13Z,16Z,19Z)/20:5(5Z,8Z,11Z,14Z,17Z)) + Phosphatidylcholine(22:6(4Z,7Z,10Z,13Z,16Z,19Z)/22:6(4Z,7Z,10Z,13Z,16Z,19Z)) = 1-22:6(4Z,7Z,10Z,13Z,16Z,19Z)-2-lysophosphatidylcholine + Triacylglycerol (22:6(4Z,7Z,10Z,13Z,16Z,19Z)/20:5(5Z,8Z,11Z,14Z,17Z)/22:6(4Z,7Z,10Z,13Z,16Z,19Z))
Not balanced or not checked.

The same reaction in each source database:
- BiGG: 1-22:6(4Z,7Z,10Z,13Z,16Z,19Z)-2-lysophosphatidylcholine + Triacylglycerol (22:6(4Z,7Z,10Z,13Z,16Z,19Z)/20:5(5Z,8Z,11Z,14Z,17Z)/22:6(4Z,7Z,10Z,13Z,16Z,19Z)) = 1,2-Diacyl-sn-glycerol(22:6(4Z,7Z,10Z,13Z,16Z,19Z)/20:5(5Z,8Z,11Z,14Z,17Z)) + Phosphatidylcholine(22:6(4Z,7Z,10Z,13Z,16Z,19Z)/22:6(4Z,7Z,10Z,13Z,16Z,19Z))

Names: Phospholipid: diacylglycerol acyltransferase (22:6(4Z,7Z,10Z,13Z,16Z,19Z)/20:5(5Z,8Z,11Z,14Z,17Z)/22:6(4Z,7Z,10Z,13Z,16Z,19Z))

Source identifiers: BiGG PLDAGAT_DHA_EPA_DHA_PC_7_c
MetaNetX MNXR161074
